Pathway: UMP biosynthesis via salvage pathway
Organism: Klebsiella pneumoniae

Class: Pyrimidine metabolism

Sub-pathway: uracil from uridine (phosphorylase route)
Step 1 of 1: Uridine phosphorylase, gene udp, UniProt P52671, EC 2.4.2.3
  uridine + phosphate = alpha-D-ribose 1-phosphate + uracil [RHEA:24388]
  Location: Cytoplasm
  Function: Catalyzes the reversible phosphorylytic cleavage of uridine to uracil and ribose-1-phosphate.
